Candidate Homo sapiens genes, from OCR of the figure and alias matching: PIK3CA, TSC1, TSC2, RHEB, MTOR

Caption: Flowchart depicting the PIK3CA/TSC/mTOR pathway and its effects on cell growth. PIK3CA and AKT are inactive in quiescent cells, which results in reduced levels of Rheb GTP due to active phosphorylation of TSC1 and TSC2. This causes a reduced activity of mTOR and inhibition of cell growth. Activating mutations in PIK3CA (in VEN) cause inhibition of phosphorylation of TSC, which increases Rheb GTP levels. This causes activation of mTOR which leads to abnormal cell growth. Similar effects are observed on inactivating mutations in the TSC complex (in tuberous sclerosis) or activating mutations of mTOR (in collagenoma)
Paper: Mysterious Black Plaque in a Patient of Tuberous Sclerosis. Anubha Dev, et al. Indian Dermatol Online J. 2026;17(3). PMC13198788, F3
Pathway figure: Flowchart depicting the PIK3CA/TSC/mTOR pathway and its effects on cell growth
